# C1y-C1z:*-C1a:C1x+C1y+O1a-C1x+C1y+O1a
KEGG reaction class RC03407 (atom-type changes at the reaction centre, the different atoms and the matched atoms)

Substrate-product pairs:
- Gentamicin A / Gentamicin X2

Reactions:
- Gentamicin A + Methylcobalamin + S-Adenosyl-L-methionine + H+ + e- <=> Gentamicin X2 + Cob(II)alamin + 5'-Deoxyadenosine + L-Methionine (R11293)

Pathways:
- Neomycin, kanamycin and gentamicin biosynthesis (rn00524)
- Biosynthesis of secondary metabolites (rn01110)

Orthologs:
- cobalamin-dependent radical SAM methyltransferase [EC:2.1.1.-] (K20593)
